MNXR155482: Diacylglycerol acylhydrolase (22:6(4Z,7Z,10Z,13Z,16Z,19Z)/16:1(9Z))

Reaction: 1,2-Diacyl-sn-glycerol(22:6(4Z,7Z,10Z,13Z,16Z,19Z)/16:1(9Z)) + H2O = 1-acylglycerol (22:6(4Z,7Z,10Z,13Z,16Z,19Z)) + (9Z)-hexadecenoate
Not balanced or not checked.
Compounds:
- 1,2-Diacyl-sn-glycerol(22:6(4Z,7Z,10Z,13Z,16Z,19Z)/16:1(9Z)) (MNXM1091578; biggM:12dgr226n31619Z)
- H2O (WATER; mnx:WATER), H2O, charge 0, SMILES [H]O[H]
- 1-acylglycerol (22:6(4Z,7Z,10Z,13Z,16Z,19Z)) (MNXM1093337; biggM:mag226n3)
- (9Z)-hexadecenoate (MNXM1107900; chebi:32372), C16H29O2, charge -1, SMILES CCCCCC/C=C\CCCCCCCC(=O)[O-]

The same reaction in each source database:
- BiGG DAGAH_DHA_HDE_c (Diacylglycerol acylhydrolase (22:6(4Z,7Z,10Z,13Z,16Z,19Z)/16:1(9Z))): H+ + Hexadecenoate (n-C16:1) + 1-acylglycerol (22:6(4Z,7Z,10Z,13Z,16Z,19Z)) = H2O H2O + 1,2-Diacyl-sn-glycerol(22:6(4Z,7Z,10Z,13Z,16Z,19Z)/16:1(9Z))
